Chlorthalidone
Homo sapiens, Comparative Toxicogenomics Database, MeSH D002752

Chlorthalidone results in increased activity of protein:
- REN (PMID 1116335)

Chlorthalidone results in increased expression of protein modified form:
- REN (PMID 796642)

Effects on cell and tissue processes:
- [Atenolol co-treated with Chlorthalidone] results in decreased regulation of blood pressure, in Cardiovascular System (PMID 1634645)
- Chlorthalidone affects regulation of blood pressure, in Cardiovascular System (PMID 1671380)
- [Chlorthalidone co-treated with Atenolol] affects regulation of blood pressure, in Cardiovascular System (PMID 2148148)
- [Chlorthalidone co-treated with Verapamil] affects regulation of blood pressure, in Cardiovascular System (PMID 2148148)
- Chlorthalidone results in decreased regulation of blood pressure, in Cardiovascular System (PMID 1164125, 12875478, 1634645)
- Chlorthalidone results in decreased regulation of blood pressure, in Blood Vessels (PMID 6125096)
- Clonidine promotes the reaction [Chlorthalidone results in decreased regulation of blood pressure], in Cardiovascular System (PMID 1164125)
- [Ketanserin co-treated with Chlorthalidone] results in decreased regulation of blood pressure, in Cardiovascular System (PMID 2700322)
- [Nadolol co-treated with Chlorthalidone] results in decreased regulation of blood pressure, in Blood Vessels (PMID 33998)
- Xipamide promotes the reaction [Chlorthalidone results in decreased regulation of blood pressure], in Cardiovascular System (PMID 7014105)
